BioModels BIOMD0000000732, file MODEL1006230038_urn.xml: Kirschner1998_Immunotherapy_Tumour

Publication: PMID 9785481

This a model from the article:
Modeling immunotherapy of the tumor-immune interaction.
Kirschner D, Panetta JC. J Math Biol 1998 Sep;37(3):235-52 9785481 ,
Abstract:
A number of lines of evidence suggest that immunotherapy with the cytokine interleukin-2 (IL-2) may boost the immune system to fight tumors. CD4+ T cells, the cells that orchestrate the immune response, use these cytokines as signaling mechanisms for immune-response stimulation as well as lymphocyte stimulation, growth, and differentiation. Because tumor cells begin as 'self', the immune system may not respond in an effective way to eradicate them. Adoptive cellular immunotherapy can potentially restore or enhance these effects. We illustrate through mathematical modeling the dynamics between tumor cells, immune-effector cells, and IL-2. These efforts are able to explain both short tumor oscillations in tumor sizes as well as long-term tumor relapse. We then explore the effects of adoptive cellular immunotherapy on the model and describe under what circumstances the tumor can be eliminated.
This model was taken from the CellML repository and automatically converted to SBML.
The original model was: Kirschner D, Panetta JC. (1998) - version=1.0
The original CellML model was created by:
Catherine Lloyd
The University of Auckland


Rules and equations
- d(x)/dt = c * y - mu2 * x + p1 * x * z / (g1 + z) + s1
- d(y)/dt = r2 * y * (1 - b * y) - a * x * y / (g2 + y)
- d(z)/dt = p2 * x * y / (g3 + y) - mu3 * z + s2

Parameters
mu2 = 0.03; c = 0.025; p1 = 0.1245; g1 = 2e-07; s1 = 0; x = 0; y = 1; r2 = 0.18; a = 1; b = 1e-09; g2 = 100000; z = 0
mu3 = 10; p2 = 5; g3 = 1000; s2 = 0